Reaction: norspermidine (MNXM2217) + H2O2 (MNXM732620) + 3-aminopropanal (MNXM736082) = norspermine (MNXM6079) + O2 (MNXM735438) + H2O (WATER)
Mass and charge balanced.
Compounds:
- norspermidine (MNXM2217; chebi:57920), C6H20N3, charge 3, SMILES [NH3+]CCC[NH2+]CCC[NH3+]
- H2O2 (MNXM732620; chebi:16240), H2O2, charge 0, SMILES [H]OO[H]
- 3-aminopropanal (MNXM736082; chebi:58374), C3H8NO, charge 1, SMILES [NH3+]CCC=O
- norspermine (MNXM6079; chebi:58704), C9H28N4, charge 4, SMILES [NH3+]CCC[NH2+]CCC[NH2+]CCC[NH3+]
- O2 (MNXM735438; chebi:15379), O2, charge 0, SMILES O=O
- H2O (WATER; mnx:WATER), H2O, charge 0, SMILES [H]O[H]

The same reaction in each source database:
- MetaCyc: norspermine + dioxygen + H2O => norspermidine + 3-aminopropanal + hydrogen peroxide
- Rhea: norspermine + O2 + H2O = norspermidine + 3-aminopropanal + H2O2
- SABIO-RK: H2O + O2 + Norspermine = H2O2 + 3-Aminopropanal + Bis(3-aminopropyl)amine
- ModelSEED: H2O + O2 + H+ + 1,5,9,13-tetraazatridecane = H2O2 + 3-Aminopropanal + Bis(3-aminopropyl)amine

Names: RXN-10464.c; RXN-10464.x; spermine oxidase
EC numbers: 1.5.3.16 (spermine oxidase)
Source identifiers: MetaCyc RXN-10464, Rhea 25816, SABIO-RK 11362, ModelSEED rxn20936, ModelSEED rxn20937
MetaNetX MNXR116388
